Reaction: ATP + Fructose 6-phosphate <-> ADP + Fructose 1,6-bisphosphate (SABIO-RK)

Homo sapiens: 6-phosphofructo-2-kinase (EC 2.7.1.105).
  - ATP + Fructose 6-phosphate => ADP + Fructose 1,6-bisphosphate; rate law Competitive inhibition; recombinant; pH 8, 25 °C; Km(Fructose 6-phosphate) 80.3 ± 7.6, concentration(Fructose 6-phosphate) 0 to 0.0002 M, concentration(unknown compound) 1.3e-07 M, concentration(ATP) 0 to 0.0002 M, concentration(Citrate) 0 to 0.0002 M, Ki(Citrate) 8.03e-05 ± 6.5e-06 M, kcat 0.17 ± 0.053 s^-1
  - Fructose 6-phosphate + ATP => Fructose 1,6-bisphosphate + ADP; rate law Noncompetitive inhibition; recombinant; pH 8, 25 °C; Ki(Citrate) 5.023e-05 ± 8e-06 M, unknown(Citrate) 5.875e-05 ± 9.9e-06 M, Km(ATP) 38.8 ± 5.3, concentration(Fructose 6-phosphate) 0 to 0.0002 M, concentration(Citrate) 0 to 0.0001 M, concentration(unknown compound) 1.3e-07 M, kcat 0.17 ± 0.053 s^-1, concentration(ATP) 0 to 0.0002 M
Lactobacillus delbrueckii subsp. bulgaricus: 6-phosphofructokinase (EC 2.7.1.11), pfkA (P80019). Source: Purification and properties of the phosphofructokinase from Lactobacillus bulgaricus. A non-allosteric analog of the enzyme from Escherichia coli (PMID 1828763).
  - Fructose 6-phosphate + ATP => ADP + Fructose 1,6-bisphosphate; rate law Michaelis-Menten; pH 8.2, 28 °C; concentration(Fructose 6-phosphate) 0 to 0.004 M, Vmax 0.0015 ± 0.0001667 mol s^-1 g^-1, Km(Fructose 6-phosphate) 0.0003 M, concentration(ATP) 0.002 M
  - Fructose 6-phosphate + ATP => Fructose 1,6-bisphosphate + ADP; rate law Michaelis-Menten; pH 8.2, 28 °C; concentration(Fructose 6-phosphate) 0.002 M, concentration(ATP) 0 to 0.005 M, Km(ATP) 0.0002 M
  - Fructose 6-phosphate + ATP => Fructose 1,6-bisphosphate + ADP; rate law Michaelis-Menten; pH 6, 28 °C; Km(ATP) 7e-05 M, concentration(ATP) 0 to 0.005 M, concentration(Fructose 6-phosphate) 0.002 M
  - Fructose 6-phosphate + ATP => ADP + Fructose 1,6-bisphosphate; rate law Michaelis-Menten; pH 6, 28 °C; Km(Fructose 6-phosphate) 0.0003 M, concentration(Fructose 6-phosphate) 0 to 0.004 M, concentration(ATP) 0.002 M
Rattus norvegicus: 6-phosphofructokinase (EC 2.7.1.11). Source: Citrate inhibition of rat-kidney cortex phosphofructokinase (PMID 7838139).
  - ATP + Fructose 6-phosphate => ADP + Fructose 1,6-bisphosphate; tissue renal cortex; rate law Hill Cooperativity; pH 7, 25 °C; Hill coefficient(Fructose 6-phosphate) 1.2, concentration(ATP) 5e-05 M, S_half(Fructose 6-phosphate) 3.6e-05 M, concentration(Fructose 6-phosphate) 1e-05 to 0.001 M, Vmax 6.833e-05 mol s^-1 g^-1
  - ATP + Fructose 6-phosphate => ADP + Fructose 1,6-bisphosphate; tissue renal cortex; rate law Hill Cooperativity; pH 7, 25 °C; concentration(Fructose 6-phosphate) 1e-05 to 0.001 M, Hill coefficient(Fructose 6-phosphate) 1.8, Vmax 0.0001035 mol s^-1 g^-1, S_half(Fructose 6-phosphate) 7.2e-05 M, concentration(ATP) 0.00025 M
  - Fructose 6-phosphate + ATP => ADP + Fructose 1,6-bisphosphate; tissue renal cortex; rate law Hill Cooperativity; pH 7, 25 °C; S_half(Fructose 6-phosphate) 0.000135 M, concentration(ATP) 0.001 M, Vmax 0.000122 mol s^-1 g^-1, concentration(Fructose 6-phosphate) 1e-05 to 0.001 M, Hill coefficient(Fructose 6-phosphate) 2.1
  - ATP + Fructose 6-phosphate => Fructose 1,6-bisphosphate + ADP; tissue renal cortex; inhibited by Citrate; rate law Hill Cooperativity; pH 7, 25 °C; concentration(Citrate) 0.001 M, concentration(ATP) 5e-05 M, Hill coefficient(Fructose 6-phosphate) 1.3, concentration(Fructose 6-phosphate) 1e-05 to 0.001 M, Vmax 6.6e-05 mol s^-1 g^-1, S_half(Fructose 6-phosphate) 4.8e-05 M
  - Fructose 6-phosphate + ATP => ADP + Fructose 1,6-bisphosphate; tissue renal cortex; inhibited by Citrate; rate law Hill Cooperativity; pH 7, 25 °C; Hill coefficient(Fructose 6-phosphate) 2.1, Vmax 9.783e-05 mol s^-1 g^-1, S_half(Fructose 6-phosphate) 8.8e-05 M, concentration(Citrate) 0.001 M, concentration(Fructose 6-phosphate) 1e-05 to 0.001 M, concentration(ATP) 0.00025 M
  - ATP + Fructose 6-phosphate => ADP + Fructose 1,6-bisphosphate; tissue renal cortex; inhibited by Citrate; rate law Hill Cooperativity; pH 7, 25 °C; concentration(Citrate) 0.001 M, Vmax 0.000104 mol s^-1 g^-1, concentration(ATP) 0.001 M, concentration(Fructose 6-phosphate) 1e-05 to 0.001 M, S_half(Fructose 6-phosphate) 0.000185 M, Hill coefficient(Fructose 6-phosphate) 2.4
  - ATP + Fructose 6-phosphate => ADP + Fructose 1,6-bisphosphate; tissue renal cortex; inhibited by Citrate; rate law Hill Cooperativity; pH 7, 25 °C; concentration(ATP) 5e-05 M, concentration(Fructose 6-phosphate) 1e-05 to 0.001 M, concentration(Citrate) 0.004 M, S_half(Fructose 6-phosphate) 5.8e-05 M, Vmax 6.167e-05 mol s^-1 g^-1, Hill coefficient(Fructose 6-phosphate) 1.4
  - Fructose 6-phosphate + ATP => ADP + Fructose 1,6-bisphosphate; tissue renal cortex; inhibited by Citrate; rate law Hill Cooperativity; pH 7, 25 °C; S_half(Fructose 6-phosphate) 0.000134 M, Hill coefficient(Fructose 6-phosphate) 2.2, concentration(Citrate) 0.004 M, Vmax 8.417e-05 mol s^-1 g^-1, concentration(ATP) 0.00025 M, concentration(Fructose 6-phosphate) 1e-05 to 0.001 M
  - ATP + Fructose 6-phosphate => ADP + Fructose 1,6-bisphosphate; tissue renal cortex; inhibited by Citrate; rate law Hill Cooperativity; pH 7, 25 °C; Hill coefficient(Fructose 6-phosphate) 2.9, concentration(Fructose 6-phosphate) 1e-05 to 0.001 M, S_half(Fructose 6-phosphate) 0.000225 M, concentration(ATP) 0.001 M, concentration(Citrate) 0.004 M, Vmax 9.183e-05 mol s^-1 g^-1
  - ATP + Fructose 6-phosphate => Fructose 1,6-bisphosphate + ADP; tissue renal cortex; inhibited by Citrate; rate law Hill Cooperativity; pH 7, 25 °C; Hill coefficient(Fructose 6-phosphate) 1, concentration(Citrate) 0.001 M, S_half(Fructose 6-phosphate) 3e-05 M, concentration(ATP) 5e-05 M, concentration(Fructose 6-phosphate) 1e-05 to 0.001 M, concentration(Fructose 2,6-bisphosphate) 5e-07 M, Vmax 6.85e-05 mol s^-1 g^-1
  - Fructose 6-phosphate + ATP => Fructose 1,6-bisphosphate + ADP; tissue renal cortex; inhibited by Citrate; rate law Hill Cooperativity; pH 7, 25 °C; Hill coefficient(Fructose 6-phosphate) 2, concentration(Citrate) 0.001 M, concentration(Fructose 2,6-bisphosphate) 5e-07 M, concentration(ATP) 0.00025 M, concentration(Fructose 6-phosphate) 1e-05 to 0.001 M, Vmax 9.567e-05 mol s^-1 g^-1, S_half(Fructose 6-phosphate) 8.4e-05 M
  - Fructose 6-phosphate + ATP => Fructose 1,6-bisphosphate + ADP; tissue renal cortex; inhibited by Citrate; rate law Hill Cooperativity; pH 7, 25 °C; concentration(Citrate) 0.001 M, Vmax 0.0001075 mol s^-1 g^-1, concentration(ATP) 0.001 M, concentration(Fructose 2,6-bisphosphate) 5e-07 M, S_half(Fructose 6-phosphate) 0.000187 M, concentration(Fructose 6-phosphate) 1e-05 to 0.001 M, Hill coefficient(Fructose 6-phosphate) 2.4
  - ATP + Fructose 6-phosphate => Fructose 1,6-bisphosphate + ADP; tissue renal cortex; inhibited by Citrate; rate law Hill Cooperativity; pH 7, 25 °C; Hill coefficient(Fructose 6-phosphate) 1, concentration(ATP) 5e-05 M, concentration(Citrate) 0.001 M, Vmax 6.65e-05 mol s^-1 g^-1, concentration(Fructose 6-phosphate) 1e-05 to 0.001 M, concentration(AMP) 1e-05 M, S_half(Fructose 6-phosphate) 2.6e-05 M
  - ATP + Fructose 6-phosphate => Fructose 1,6-bisphosphate + ADP; tissue renal cortex; inhibited by Citrate; rate law Hill Cooperativity; pH 7, 25 °C; concentration(ATP) 0.00025 M, Hill coefficient(Fructose 6-phosphate) 2.1, concentration(AMP) 1e-05 M, S_half(Fructose 6-phosphate) 8.5e-05 M, Vmax 9.417e-05 mol s^-1 g^-1, concentration(Fructose 6-phosphate) 1e-05 to 0.001 M, concentration(Citrate) 0.001 M
  - ATP + Fructose 6-phosphate => Fructose 1,6-bisphosphate + ADP; tissue renal cortex; inhibited by Citrate; rate law Hill Cooperativity; pH 7, 25 °C; concentration(Fructose 6-phosphate) 1e-05 to 0.001 M, S_half(Fructose 6-phosphate) 0.00018 M, Hill coefficient(Fructose 6-phosphate) 2.3, concentration(ATP) 0.001 M, concentration(AMP) 1e-05 M, concentration(Citrate) 0.001 M, Vmax 0.0001062 mol s^-1 g^-1
  - Fructose 6-phosphate + ATP => Fructose 1,6-bisphosphate + ADP; tissue renal cortex; IC50(ATP) 0.00108 M, concentration(Fructose 6-phosphate) 0.0001 M, S_half(ATP) 1.8e-05 M, Vmax 5.867e-05 mol s^-1 g^-1, concentration(ATP) 1e-05 to 0.005 M
  - ATP + Fructose 6-phosphate => ADP + Fructose 1,6-bisphosphate; tissue renal cortex; Vmax 9.383e-05 mol s^-1 g^-1, concentration(ATP) 1e-05 to 0.005 M, IC50(ATP) 0.00164 M, concentration(Fructose 6-phosphate) 0.0005 M, S_half(ATP) 3e-05 M
  - Fructose 6-phosphate + ATP => Fructose 1,6-bisphosphate + ADP; tissue renal cortex; inhibited by Citrate; S_half(ATP) 3.5e-05 M, Vmax 0.0001068 mol s^-1 g^-1, concentration(Fructose 6-phosphate) 0.001 M, IC50(ATP) 0.00194 M, concentration(ATP) 1e-05 to 0.005 M, concentration(Citrate) 0.001 M
  - Fructose 6-phosphate + ATP => ADP + Fructose 1,6-bisphosphate; tissue renal cortex; inhibited by Citrate; Vmax 5.517e-05 mol s^-1 g^-1, S_half(ATP) 1.6e-05 M, IC50(ATP) 0.00073 M, concentration(Fructose 6-phosphate) 0.0001 M, concentration(Citrate) 0.001 M, concentration(ATP) 1e-05 to 0.005 M
  - ATP + Fructose 6-phosphate => ADP + Fructose 1,6-bisphosphate; tissue renal cortex; inhibited by Citrate; concentration(Fructose 6-phosphate) 0.0005 M, S_half(ATP) 3.1e-05 M, concentration(Citrate) 0.001 M, concentration(ATP) 1e-05 to 0.005 M, IC50(ATP) 0.00135 M, Vmax 8.717e-05 mol s^-1 g^-1
  - Fructose 6-phosphate + ATP => Fructose 1,6-bisphosphate + ADP; tissue renal cortex; IC50(ATP) 0.00243 M, Vmax 0.0001002 mol s^-1 g^-1, concentration(Fructose 6-phosphate) 0.001 M, S_half(ATP) 3.4e-05 M, concentration(ATP) 1e-05 to 0.005 M
  - Fructose 6-phosphate + ATP => ADP + Fructose 1,6-bisphosphate; tissue renal cortex; inhibited by Citrate; concentration(Fructose 6-phosphate) 0.0001 M, concentration(Citrate) 0.004 M, S_half(ATP) 1.7e-05 M, concentration(ATP) 1e-05 to 0.005 M, Vmax 5.283e-05 mol s^-1 g^-1, IC50(ATP) 0.00052 M
  - ATP + Fructose 6-phosphate => ADP + Fructose 1,6-bisphosphate; tissue renal cortex; inhibited by Citrate; concentration(ATP) 1e-05 to 0.005 M, Vmax 8.683e-05 mol s^-1 g^-1, IC50(ATP) 0.00103 M, S_half(ATP) 3.3e-05 M, concentration(Citrate) 0.004 M, concentration(Fructose 6-phosphate) 0.0005 M
  - ATP + Fructose 6-phosphate => ADP + Fructose 1,6-bisphosphate; tissue renal cortex; inhibited by Citrate; concentration(Fructose 6-phosphate) 0.001 M, concentration(Citrate) 0.004 M, IC50(ATP) 0.00181 M, Vmax 0.0001028 mol s^-1 g^-1, S_half(ATP) 3.4e-05 M, concentration(ATP) 1e-05 to 0.005 M
  - Fructose 6-phosphate + ATP => ADP + Fructose 1,6-bisphosphate; tissue renal cortex; inhibited by Citrate; S_half(ATP) 1.9e-05 M, concentration(Fructose 2,6-bisphosphate) 5e-07 M, Vmax 6.383e-05 mol s^-1 g^-1, concentration(Fructose 6-phosphate) 0.0001 M, concentration(Citrate) 0.001 M, concentration(ATP) 1e-05 to 0.005 M, IC50(ATP) 0.00103 M
  - Fructose 6-phosphate + ATP => Fructose 1,6-bisphosphate + ADP; tissue renal cortex; inhibited by Citrate; IC50(ATP) 0.00184 M, concentration(Fructose 2,6-bisphosphate) 5e-07 M, S_half(ATP) 2.9e-05 M, Vmax 9.783e-05 mol s^-1 g^-1, concentration(ATP) 1e-05 to 0.005 M, concentration(Fructose 6-phosphate) 0.0005 M, concentration(Citrate) 0.001 M
  - ATP + Fructose 6-phosphate => ADP + Fructose 1,6-bisphosphate; tissue renal cortex; inhibited by Citrate; concentration(Fructose 2,6-bisphosphate) 5e-07 M, Vmax 0.0001035 mol s^-1 g^-1, concentration(Citrate) 0.001 M, IC50(ATP) 0.0024 M, S_half(ATP) 3.4e-05 M, concentration(ATP) 1e-05 to 0.005 M, concentration(Fructose 6-phosphate) 0.001 M
  - Fructose 6-phosphate + ATP => ADP + Fructose 1,6-bisphosphate; tissue renal cortex; inhibited by Citrate; concentration(Fructose 6-phosphate) 0.0001 M, Vmax 5.833e-05 mol s^-1 g^-1, S_half(ATP) 2.1e-05 M, concentration(ATP) 1e-05 to 0.005 M, IC50(ATP) 0.00106 M, concentration(Citrate) 0.001 M, concentration(AMP) 1e-05 M
  - Fructose 6-phosphate + ATP => ADP + Fructose 1,6-bisphosphate; tissue renal cortex; inhibited by Citrate; concentration(ATP) 1e-05 to 0.005 M, concentration(Citrate) 0.001 M, Vmax 9.067e-05 mol s^-1 g^-1, IC50(ATP) 0.00197 M, concentration(Fructose 6-phosphate) 0.0005 M, concentration(AMP) 1e-05 M, S_half(ATP) 3.1e-05 M
  - ATP + Fructose 6-phosphate => ADP + Fructose 1,6-bisphosphate; tissue renal cortex; inhibited by Citrate; concentration(AMP) 1e-05 M, S_half(ATP) 2.8e-05 M, concentration(Citrate) 0.001 M, concentration(Fructose 6-phosphate) 0.001 M, IC50(ATP) 0.00227 M, concentration(ATP) 1e-05 to 0.005 M, Vmax 0.0001087 mol s^-1 g^-1
Trypanosoma brucei: 6-phosphofructokinase (EC 2.7.1.11), pfk (O15648). Source: Exploring the active site of Trypanosoma brucei phosphofructokinase by inhibition studies: specific irreversible inhibition (PMID 12162732).
  - ATP + Fructose 6-phosphate => Fructose 1,6-bisphosphate + ADP; activated by AMP; rate law Michaelis-Menten; recombinant; pH 7.6, 25 °C; kcat/Km(Fructose 6-phosphate) 1.7e+05 M^-1 s^-1, kcat 196 s^-1, rate const. 50.3 s^-1, Km(Fructose 6-phosphate) 0.00115 M, Vmax 7.583e-07 mol/s, concentration(AMP) 0.0016 M, concentration(ATP) 0.0005 M, Kd(Fructose 6-phosphate) 0.00085 M
  - Fructose 6-phosphate + ATP => Fructose 1,6-bisphosphate + ADP; activated by AMP; rate law Michaelis-Menten; recombinant; pH 7.6, 25 °C; Kd(ATP) 3.7e-05 M, concentration(AMP) 0.0016 M, rate const. 50.3 s^-1, kcat/Km(ATP) 1.36e+06 M^-1 s^-1, Km(ATP) 0.000144 M, concentration(Fructose 6-phosphate) 0.002 M, kcat 196 s^-1, Vmax 7.583e-07 mol/s
  - Fructose 6-phosphate + ATP => Fructose 1,6-bisphosphate + ADP; activated by AMP; inhibited by 2,5-Anhydro-1-deoxy-1-(m-nitrophenylamino)-D-mannitol; rate law Mixed inhibition; recombinant; pH 7.6, 25 °C; Ki(2,5-Anhydro-1-deoxy-1-(m-nitrophenylamino)-D-mannitol) 0.00075 ± 2e-05 M, Kd(Fructose 6-phosphate) 0.000305 ± 1e-05 M, concentration(AMP) 0.0016 M, Kd(Fructose 6-phosphate) 0.00011 ± 8e-06 M, concentration(ATP) 0.001 M, Ki(2,5-Anhydro-1-deoxy-1-(m-nitrophenylamino)-D-mannitol) 0.000275 ± 1.2e-05 M, concentration(Fructose 6-phosphate) 7.5e-05 to 0.00033 M
  - ATP + Fructose 6-phosphate => Fructose 1,6-bisphosphate + ADP; activated by AMP; inhibited by 2,5-Anhydro-1-deoxy-1-(m-dinitrophenylamino)-D-mannitol-6-phosphate; rate law Competitive inhibition; recombinant; pH 7.6, 25 °C; concentration(Fructose 6-phosphate) 0.002 M, concentration(ATP) 7.5e-05 to 0.00033 M, Ki(2,5-Anhydro-1-deoxy-1-(m-dinitrophenylamino)-D-mannitol-6-phosphate) 0.00015 ± 7e-06 M, concentration(AMP) 0.0016 M
  - ATP + Fructose 6-phosphate => ADP + Fructose 1,6-bisphosphate; activated by AMP; inhibited by 2,5-Anhydro-1-deoxy-1-(p-fluoro-m-nitrophenylamino)-D-mannitol-6-phosphate; rate law Competitive inhibition; recombinant; pH 7.6, 25 °C; Ki(2,5-Anhydro-1-deoxy-1-(p-fluoro-m-nitrophenylamino)-D-mannitol-6-phosphate) 0.000122 ± 4e-06 M, concentration(Fructose 6-phosphate) 0.002 M, concentration(ATP) 7.5e-05 to 0.00033 M, concentration(AMP) 0.0016 M
  - Fructose 6-phosphate + ATP => ADP + Fructose 1,6-bisphosphate; activated by AMP; inhibited by 2,5-Anhydro-1-deoxy-1-(m-carboxyphenylamino)-D-mannitol-6-phosphate; rate law Competitive inhibition; recombinant; pH 7.6, 25 °C; concentration(Fructose 6-phosphate) 0.002 M, concentration(AMP) 0.0016 M, concentration(ATP) 7.5e-05 to 0.00033 M, Ki(2,5-Anhydro-1-deoxy-1-(m-carboxyphenylamino)-D-mannitol-6-phosphate) 0.00031 ± 1.6e-05 M
  - ATP + Fructose 6-phosphate => Fructose 1,6-bisphosphate + ADP; activated by AMP; inhibited by 2,5-Anhydro-1-deoxy-1-(m-chlorophenylamino)-D-mannitol-6-phosphate; rate law Competitive inhibition; recombinant; pH 7.6, 25 °C; concentration(ATP) 7.5e-05 to 0.00033 M, concentration(Fructose 6-phosphate) 0.002 M, concentration(AMP) 0.0016 M, Ki(2,5-Anhydro-1-deoxy-1-(m-chlorophenylamino)-D-mannitol-6-phosphate) 0.00014 ± 1.2e-05 M
  - Fructose 6-phosphate + ATP => Fructose 1,6-bisphosphate + ADP; activated by AMP; inhibited by 2,5-Anhydro-1-deoxy-1-phenylamino-D-mannitol-6-phosphate; rate law Mixed inhibition; recombinant; pH 7.6, 25 °C; Ki(2,5-Anhydro-1-deoxy-1-phenylamino-D-mannitol-6-phosphate) 0.0004 ± 2.5e-05 M, Ki(2,5-Anhydro-1-deoxy-1-phenylamino-D-mannitol-6-phosphate) 0.0006 ± 5.2e-05 M, concentration(AMP) 0.0016 M, concentration(Fructose 6-phosphate) 0.002 M, concentration(ATP) 7.5e-05 to 0.00033 M
  - ATP + Fructose 6-phosphate => ADP + Fructose 1,6-bisphosphate; activated by AMP; inhibited by 2,5-Anhydro-1-deoxy-1-(m-nitrophenylamino)-D-mannitol; rate law Competitive inhibition; recombinant; pH 7.6, 25 °C; Kd(2,5-Anhydro-1-deoxy-1-(m-nitrophenylamino)-D-mannitol) 4e-05 ± 2e-06 M, concentration(ATP) 7.5e-05 to 0.00033 M, concentration(AMP) 0.0016 M, concentration(Fructose 6-phosphate) 0.002 M, Ki(2,5-Anhydro-1-deoxy-1-(m-nitrophenylamino)-D-mannitol) 0.00039 ± 9e-06 M
  - ATP + Fructose 6-phosphate => ADP + Fructose 1,6-bisphosphate; activated by AMP; rate law Noncompetitive inhibition; recombinant; pH 7.6, 25 °C; Kd(ATP) 0.000125 M, Ki(AMP) 0.0015 M, Ki(AMP) 0.0015 M, Kd(ATP) 0.000125 M, concentration(AMP) 0.00025 to 0.00075 M
  - Fructose 6-phosphate + ATP => Fructose 1,6-bisphosphate + ADP; activated by AMP; inhibited by 2,5-Anhydro-1-deoxy-1-(m-nitrophenylamino)-D-mannitol; concentration(ATP) 0.001 M, IC50(2,5-Anhydro-1-deoxy-1-(m-nitrophenylamino)-D-mannitol) 0.0011 M, concentration(Fructose 6-phosphate) 0.002 M, concentration(AMP) 0.0016 M
  - ATP + Fructose 6-phosphate => ADP + Fructose 1,6-bisphosphate; activated by AMP; inhibited by 2,5-Anhydro-1-deoxy-1-(m-nitrophenylamino)-D-mannitol; concentration(AMP) 0.0016 M, IC50(2,5-Anhydro-1-deoxy-1-(m-nitrophenylamino)-D-mannitol) 0.00047 M, concentration(ATP) 5e-05 M
  - Fructose 6-phosphate + ATP => ADP + Fructose 1,6-bisphosphate; activated by AMP; inhibited by 2,5-Anhydro-1-deoxy-1-(m-nitrophenylamino)-D-mannitol; concentration(Fructose 6-phosphate) 0.00015 M, IC50(2,5-Anhydro-1-deoxy-1-(m-nitrophenylamino)-D-mannitol) 0.00044 M, concentration(AMP) 0.0016 M
  - ATP + Fructose 6-phosphate => ADP + Fructose 1,6-bisphosphate; activated by AMP; inhibited by 2,5-Anhydro-1-deoxy-1-(m-dinitrophenylamino)-D-mannitol; IC50(2,5-Anhydro-1-deoxy-1-(m-dinitrophenylamino)-D-mannitol) 0.00092 M, concentration(Fructose 6-phosphate) 0.00015 M, concentration(AMP) 0.0016 M
  - ATP + Fructose 6-phosphate => ADP + Fructose 1,6-bisphosphate; activated by AMP; inhibited by 2,5-Anhydro-1-deoxy-1-(m-dinitrophenylamino)-D-mannitol; IC50(2,5-Anhydro-1-deoxy-1-(m-dinitrophenylamino)-D-mannitol) 0.00047 M, concentration(AMP) 0.0016 M, concentration(ATP) 5e-05 M
  - Fructose 6-phosphate + ATP => ADP + Fructose 1,6-bisphosphate; activated by AMP; inhibited by 2,5-Anhydro-1-deoxy-1-(m-dinitrophenylamino)-D-mannitol; concentration(Fructose 6-phosphate) 0.002 M, concentration(AMP) 0.0016 M, concentration(ATP) 0.001 M, IC50(2,5-Anhydro-1-deoxy-1-(m-dinitrophenylamino)-D-mannitol) 0.001 M
  - ATP + Fructose 6-phosphate => ADP + Fructose 1,6-bisphosphate; activated by AMP; inhibited by 2,5-Anhydro-1-deoxy-1-(p-fluoro-m-nitrophenylamino)-D-mannitol; concentration(ATP) 0.001 M, IC50(2,5-Anhydro-1-deoxy-1-(p-fluoro-m-nitrophenylamino)-D-mannitol) 0.0011 M, concentration(AMP) 0.0016 M, concentration(Fructose 6-phosphate) 0.002 M
  - Fructose 6-phosphate + ATP => Fructose 1,6-bisphosphate + ADP; activated by AMP; inhibited by 2,5-Anhydro-1-deoxy-1-(p-fluoro-m-nitrophenylamino)-D-mannitol; concentration(ATP) 5e-05 M, concentration(AMP) 0.0016 M, IC50(2,5-Anhydro-1-deoxy-1-(p-fluoro-m-nitrophenylamino)-D-mannitol) 0.00045 M
  - ATP + Fructose 6-phosphate => Fructose 1,6-bisphosphate + ADP; activated by AMP; inhibited by 2,5-Anhydro-1-deoxy-1-(m-carboxyphenylamino)-D-mannitol; IC50(2,5-Anhydro-1-deoxy-1-(m-carboxyphenylamino)-D-mannitol) 0.0012 M, concentration(AMP) 0.0016 M, concentration(ATP) 0.001 M, concentration(Fructose 6-phosphate) 0.002 M
  - Fructose 6-phosphate + ATP => Fructose 1,6-bisphosphate + ADP; activated by AMP; inhibited by 2,5-Anhydro-1-deoxy-1-(m-carboxyphenylamino)-D-mannitol; concentration(AMP) 0.0016 M, concentration(ATP) 5e-05 M, IC50(2,5-Anhydro-1-deoxy-1-(m-carboxyphenylamino)-D-mannitol) 0.00065 M
  - ATP + Fructose 6-phosphate => ADP + Fructose 1,6-bisphosphate; activated by AMP; inhibited by 2,5-Anhydro-1-deoxy-1-(m-chlorophenylamino)-D-mannitol; concentration(AMP) 0.0016 M, IC50(2,5-Anhydro-1-deoxy-1-(m-chlorophenylamino)-D-mannitol) 0.0015 M, concentration(Fructose 6-phosphate) 0.002 M, concentration(ATP) 0.001 M
  - Fructose 6-phosphate + ATP => Fructose 1,6-bisphosphate + ADP; activated by AMP; inhibited by 2,5-Anhydro-1-deoxy-1-(m-chlorophenylamino)-D-mannitol; concentration(AMP) 0.0016 M, IC50(2,5-Anhydro-1-deoxy-1-(m-chlorophenylamino)-D-mannitol) 0.00075 M, concentration(ATP) 5e-05 M
  - Fructose 6-phosphate + ATP => ADP + Fructose 1,6-bisphosphate; activated by AMP; inhibited by 2,5-Anhydro-1-deoxy-1-(4-nitro-naphthylamino)-D-mannitol; IC50(2,5-Anhydro-1-deoxy-1-(4-nitro-naphthylamino)-D-mannitol) 0.001 M, concentration(Fructose 6-phosphate) 0.002 M, concentration(AMP) 0.0016 M, concentration(ATP) 0.001 M
  - Fructose 6-phosphate + ATP => Fructose 1,6-bisphosphate + ADP; activated by AMP; inhibited by 2,5-Anhydro-1-deoxy-1-(4-nitro-naphthylamino)-D-mannitol; concentration(AMP) 0.0016 M, concentration(ATP) 5e-05 M, IC50(2,5-Anhydro-1-deoxy-1-(4-nitro-naphthylamino)-D-mannitol) 0.00051 M
  - Fructose 6-phosphate + ATP => Fructose 1,6-bisphosphate + ADP; activated by AMP; inhibited by 2,5-Anhydro-1-deoxy-1-(4-nitro-naphthylamino)-D-mannitol; concentration(Fructose 6-phosphate) 0.00015 M, concentration(AMP) 0.0016 M, IC50(2,5-Anhydro-1-deoxy-1-(4-nitro-naphthylamino)-D-mannitol) 0.001 M
  - ATP + Fructose 6-phosphate => ADP + Fructose 1,6-bisphosphate; activated by AMP; inhibited by 2,5-Anhydro-1-deoxy-1-naphthylamino-D-mannitol; concentration(ATP) 0.001 M, IC50(2,5-Anhydro-1-deoxy-1-naphthylamino-D-mannitol) 0.0009 M, concentration(AMP) 0.0016 M, concentration(Fructose 6-phosphate) 0.002 M
  - Fructose 6-phosphate + ATP => Fructose 1,6-bisphosphate + ADP; activated by AMP; inhibited by 2,5-Anhydro-1-deoxy-1-naphthylamino-D-mannitol; concentration(AMP) 0.0016 M, concentration(ATP) 5e-05 M, IC50(2,5-Anhydro-1-deoxy-1-naphthylamino-D-mannitol) 0.00036 M
  - Fructose 6-phosphate + ATP => Fructose 1,6-bisphosphate + ADP; activated by AMP; inhibited by 2,5-Anhydro-1-deoxy-1-naphthylamino-D-mannitol; concentration(AMP) 0.0016 M, concentration(Fructose 6-phosphate) 0.00015 M, IC50(2,5-Anhydro-1-deoxy-1-naphthylamino-D-mannitol) 0.0004 M
  - Fructose 6-phosphate + ATP => Fructose 1,6-bisphosphate + ADP; activated by AMP; inhibited by 2,5-Anhydro-1-deoxy-1-(m-isothiocyanophenylamino)-D-mannitol; concentration(ATP) 0.001 M, concentration(AMP) 0.0016 M, IC50(2,5-Anhydro-1-deoxy-1-(m-isothiocyanophenylamino)-D-mannitol) 0.0005 M, concentration(Fructose 6-phosphate) 0.002 M
  - ATP + Fructose 6-phosphate => Fructose 1,6-bisphosphate + ADP; activated by AMP; inhibited by 2,5-Anhydro-1-deoxy-1-(m-isothiocyanophenylamino)-D-mannitol; concentration(AMP) 0.0016 M, concentration(ATP) 5e-05 M, IC50(2,5-Anhydro-1-deoxy-1-(m-isothiocyanophenylamino)-D-mannitol) 0.00016 M
  - ATP + Fructose 6-phosphate => Fructose 1,6-bisphosphate + ADP; activated by AMP; inhibited by 2,5-Anhydro-1-deoxy-1-(m-isothiocyanophenylamino)-D-mannitol; concentration(AMP) 0.0016 M, concentration(Fructose 6-phosphate) 0.00015 M, IC50(2,5-Anhydro-1-deoxy-1-(m-isothiocyanophenylamino)-D-mannitol) 0.0005 M
  - ATP + Fructose 6-phosphate => Fructose 1,6-bisphosphate + ADP; activated by AMP; inhibited by 2,5-Anhydro-1-deoxy-1-(m-nitrophenylamino)-D-mannitol-6-phosphate; concentration(ATP) 5e-05 M, concentration(AMP) 0.0016 M, IC50(2,5-Anhydro-1-deoxy-1-(m-nitrophenylamino)-D-mannitol-6-phosphate) 0.00039 M
  - Fructose 6-phosphate + ATP => Fructose 1,6-bisphosphate + ADP; activated by AMP; inhibited by 2,5-Anhydro-1-deoxy-1-(m-nitrophenylamino)-D-mannitol-6-phosphate; IC50(2,5-Anhydro-1-deoxy-1-(m-nitrophenylamino)-D-mannitol-6-phosphate) 0.00045 M, concentration(Fructose 6-phosphate) 0.002 M, concentration(ATP) 0.001 M, concentration(AMP) 0.0016 M
  - Fructose 6-phosphate + ATP => Fructose 1,6-bisphosphate + ADP; activated by AMP; inhibited by 2,5-Anhydro-1-deoxy-1-(m-dinitrophenylamino)-D-mannitol-6-phosphate; concentration(ATP) 0.001 M, IC50(2,5-Anhydro-1-deoxy-1-(m-dinitrophenylamino)-D-mannitol-6-phosphate) 0.00066 M, concentration(Fructose 6-phosphate) 0.002 M, concentration(AMP) 0.0016 M
  - ATP + Fructose 6-phosphate => Fructose 1,6-bisphosphate + ADP; activated by AMP; inhibited by 2,5-Anhydro-1-deoxy-1-(m-dinitrophenylamino)-D-mannitol-6-phosphate; IC50(2,5-Anhydro-1-deoxy-1-(m-dinitrophenylamino)-D-mannitol-6-phosphate) 0.0004 M, concentration(ATP) 5e-05 M, concentration(AMP) 0.0016 M
  - ATP + Fructose 6-phosphate => Fructose 1,6-bisphosphate + ADP; activated by AMP; inhibited by 2,5-Anhydro-1-deoxy-1-(p-fluoro-m-nitrophenylamino)-D-mannitol-6-phosphate; concentration(Fructose 6-phosphate) 0.002 M, concentration(AMP) 0.0016 M, IC50(2,5-Anhydro-1-deoxy-1-(p-fluoro-m-nitrophenylamino)-D-mannitol-6-phosphate) 0.00072 M, concentration(ATP) 0.001 M
  - ATP + Fructose 6-phosphate => ADP + Fructose 1,6-bisphosphate; activated by AMP; inhibited by 2,5-Anhydro-1-deoxy-1-(p-fluoro-m-nitrophenylamino)-D-mannitol-6-phosphate; concentration(AMP) 0.0016 M, IC50(2,5-Anhydro-1-deoxy-1-(p-fluoro-m-nitrophenylamino)-D-mannitol-6-phosphate) 0.00065 M, concentration(ATP) 5e-05 M
  - Fructose 6-phosphate + ATP => Fructose 1,6-bisphosphate + ADP; activated by AMP; inhibited by 2,5-Anhydro-1-deoxy-1-(m-carboxyphenylamino)-D-mannitol-6-phosphate; concentration(Fructose 6-phosphate) 0.002 M, IC50(2,5-Anhydro-1-deoxy-1-(m-carboxyphenylamino)-D-mannitol-6-phosphate) 0.0008 M, concentration(ATP) 0.001 M, concentration(AMP) 0.0016 M
  - ATP + Fructose 6-phosphate => ADP + Fructose 1,6-bisphosphate; activated by AMP; inhibited by 2,5-Anhydro-1-deoxy-1-(m-carboxyphenylamino)-D-mannitol-6-phosphate; concentration(AMP) 0.0016 M, IC50(2,5-Anhydro-1-deoxy-1-(m-carboxyphenylamino)-D-mannitol-6-phosphate) 0.0006 M, concentration(ATP) 5e-05 M
  - ATP + Fructose 6-phosphate => Fructose 1,6-bisphosphate + ADP; activated by AMP; inhibited by 2,5-Anhydro-1-deoxy-1-(m-chlorophenylamino)-D-mannitol-6-phosphate; concentration(ATP) 0.001 M, concentration(AMP) 0.0016 M, concentration(Fructose 6-phosphate) 0.002 M, IC50(2,5-Anhydro-1-deoxy-1-(m-chlorophenylamino)-D-mannitol-6-phosphate) 0.00053 M
  - Fructose 6-phosphate + ATP => ADP + Fructose 1,6-bisphosphate; activated by AMP; inhibited by 2,5-Anhydro-1-deoxy-1-(m-chlorophenylamino)-D-mannitol-6-phosphate; concentration(AMP) 0.0016 M, concentration(ATP) 5e-05 M, IC50(2,5-Anhydro-1-deoxy-1-(m-chlorophenylamino)-D-mannitol-6-phosphate) 0.0003 M
  - Fructose 6-phosphate + ATP => Fructose 1,6-bisphosphate + ADP; activated by AMP; inhibited by 2,5-Anhydro-1-deoxy-1-phenylamino-D-mannitol-6-phosphate; concentration(ATP) 0.001 M, IC50(2,5-Anhydro-1-deoxy-1-phenylamino-D-mannitol-6-phosphate) 0.0015 M, concentration(AMP) 0.0016 M, concentration(Fructose 6-phosphate) 0.002 M
  - Fructose 6-phosphate + ATP => Fructose 1,6-bisphosphate + ADP; activated by AMP; inhibited by 2,5-Anhydro-1-deoxy-1-phenylamino-D-mannitol-6-phosphate; IC50(2,5-Anhydro-1-deoxy-1-phenylamino-D-mannitol-6-phosphate) 0.00033 M, concentration(ATP) 5e-05 M, concentration(AMP) 0.0016 M
  - ATP + Fructose 6-phosphate => ADP + Fructose 1,6-bisphosphate; activated by AMP; inhibited by 2,5-Anhydro-1-deoxy-1-benzylamino-D-mannitol-6-phosphate; IC50(2,5-Anhydro-1-deoxy-1-benzylamino-D-mannitol-6-phosphate) 0.0015 M, concentration(ATP) 0.001 M, concentration(AMP) 0.0016 M, concentration(Fructose 6-phosphate) 0.002 M
  - ATP + Fructose 6-phosphate => Fructose 1,6-bisphosphate + ADP; activated by AMP; inhibited by 2,5-Anhydro-1-deoxy-1-benzylamino-D-mannitol-6-phosphate; IC50(2,5-Anhydro-1-deoxy-1-benzylamino-D-mannitol-6-phosphate) 0.00043 M, concentration(ATP) 5e-05 M, concentration(AMP) 0.0016 M
  - ATP + Fructose 6-phosphate => ADP + Fructose 1,6-bisphosphate; activated by AMP; inhibited by 2,5-Anhydro-1-deoxy-1-(m-nitrophenylamino)-D-mannitol-6-phosphate; rate law Competitive inhibition; recombinant; pH 7.6, 25 °C; concentration(AMP) 0.0016 M, concentration(Fructose 6-phosphate) 0.002 M, concentration(ATP) 7.5e-05 to 0.00033 M, Ki(2,5-Anhydro-1-deoxy-1-(m-nitrophenylamino)-D-mannitol-6-phosphate) 0.00025 ± 9e-06 M
  - Fructose 6-phosphate + ATP => ADP + Fructose 1,6-bisphosphate; activated by AMP; inhibited by 2,5-Anhydro-1-deoxy-1-(m-dinitrophenylamino)-D-mannitol; rate law Competitive inhibition; recombinant; pH 7.6, 25 °C; concentration(Fructose 6-phosphate) 0.002 M, Ki(2,5-Anhydro-1-deoxy-1-(m-dinitrophenylamino)-D-mannitol) 0.00032 ± 8e-06 M, concentration(ATP) 7.5e-05 to 0.00033 M, Kd(2,5-Anhydro-1-deoxy-1-(m-dinitrophenylamino)-D-mannitol) 6.8e-05 ± 6e-06 M, concentration(AMP) 0.0016 M
  - Fructose 6-phosphate + ATP => ADP + Fructose 1,6-bisphosphate; activated by AMP; inhibited by 2,5-Anhydro-1-deoxy-1-(p-fluoro-m-nitrophenylamino)-D-mannitol; rate law Competitive inhibition; recombinant; pH 7.6, 25 °C; Kd(2,5-Anhydro-1-deoxy-1-(p-fluoro-m-nitrophenylamino)-D-mannitol) 7.1e-05 ± 7e-06 M, concentration(Fructose 6-phosphate) 0.002 M, concentration(AMP) 0.0016 M, concentration(ATP) 7.5e-05 to 0.00033 M, Ki(2,5-Anhydro-1-deoxy-1-(p-fluoro-m-nitrophenylamino)-D-mannitol) 0.000165 ± 5e-06 M
  - ATP + Fructose 6-phosphate => ADP + Fructose 1,6-bisphosphate; activated by AMP; inhibited by 2,5-Anhydro-1-deoxy-1-(m-carboxyphenylamino)-D-mannitol; rate law Noncompetitive inhibition; recombinant; pH 7.6, 25 °C; concentration(AMP) 0.0016 M, Ki(2,5-Anhydro-1-deoxy-1-(m-carboxyphenylamino)-D-mannitol) 0.00045 ± 1.3e-05 M, Kd(2,5-Anhydro-1-deoxy-1-(m-carboxyphenylamino)-D-mannitol) 6.5e-05 ± 5e-06 M, Ki(2,5-Anhydro-1-deoxy-1-(m-carboxyphenylamino)-D-mannitol) 0.00045 ± 1.3e-05 M, concentration(Fructose 6-phosphate) 0.002 M, concentration(ATP) 7.5e-05 to 0.00033 M
  - Fructose 6-phosphate + ATP => Fructose 1,6-bisphosphate + ADP; activated by AMP; inhibited by 2,5-Anhydro-1-deoxy-1-(4-nitro-naphthylamino)-D-mannitol; concentration(Fructose 6-phosphate) 0.002 M, concentration(ATP) 7.5e-05 to 0.00033 M, Kd(2,5-Anhydro-1-deoxy-1-(4-nitro-naphthylamino)-D-mannitol) 6.4e-05 ± 5e-06 M, concentration(AMP) 0.0016 M
  - Fructose 6-phosphate + ATP => ADP + Fructose 1,6-bisphosphate; activated by AMP; inhibited by 2,5-Anhydro-1-deoxy-1-naphthylamino-D-mannitol; concentration(ATP) 7.5e-05 to 0.00033 M, Kd(2,5-Anhydro-1-deoxy-1-naphthylamino-D-mannitol) 6.7e-05 ± 5e-06 M, concentration(AMP) 0.0016 M, concentration(Fructose 6-phosphate) 0.002 M
  - ATP + Fructose 6-phosphate => ADP + Fructose 1,6-bisphosphate; activated by AMP; inhibited by 2,5-Anhydro-1-deoxy-1-(m-dinitrophenylamino)-D-mannitol; rate law Noncompetitive inhibition; recombinant; pH 7.6, 25 °C; Ki(2,5-Anhydro-1-deoxy-1-(m-dinitrophenylamino)-D-mannitol) 0.00039 ± 1.2e-05 M, Ki(2,5-Anhydro-1-deoxy-1-(m-dinitrophenylamino)-D-mannitol) 0.00039 ± 1.2e-05 M, Kd(Fructose 6-phosphate) 0.00025 ± 8e-06 M, concentration(ATP) 0.001 M, concentration(Fructose 6-phosphate) 7.5e-05 to 0.00033 M, concentration(AMP) 0.0016 M, Kd(Fructose 6-phosphate) 0.00025 ± 8e-06 M
  - Fructose 6-phosphate + ATP => Fructose 1,6-bisphosphate + ADP; activated by AMP; inhibited by 2,5-Anhydro-1-deoxy-1-(4-nitro-naphthylamino)-D-mannitol; rate law Competitive inhibition; recombinant; pH 7.6, 25 °C; concentration(AMP) 0.0016 M, concentration(Fructose 6-phosphate) 7.5e-05 to 0.00033 M, concentration(ATP) 0.001 M, Ki(2,5-Anhydro-1-deoxy-1-(4-nitro-naphthylamino)-D-mannitol) 0.0005 ± 2.5e-05 M
  - Fructose 6-phosphate + ATP => Fructose 1,6-bisphosphate + ADP; activated by AMP; inhibited by 2,5-Anhydro-1-deoxy-1-naphthylamino-D-mannitol; rate law Mixed inhibition; recombinant; pH 7.6, 25 °C; Kd(Fructose 6-phosphate) 0.0001 ± 5e-06 M, concentration(Fructose 6-phosphate) 7.5e-05 to 0.00033 M, concentration(ATP) 0.001 M, Kd(Fructose 6-phosphate) 0.00022 ± 1e-05 M, Ki(2,5-Anhydro-1-deoxy-1-naphthylamino-D-mannitol) 0.00025 ± 1.1e-05 M, concentration(AMP) 0.0016 M, Ki(2,5-Anhydro-1-deoxy-1-naphthylamino-D-mannitol) 0.00041 ± 1.7e-05 M
  - Fructose 6-phosphate + ATP => Fructose 1,6-bisphosphate + ADP; activated by AMP; inhibited by 2,5-Anhydro-1-deoxy-1-(m-isothiocyanophenylamino)-D-mannitol; rate law Inhibition; recombinant; pH 7.6, 25 °C; concentration(AMP) 0.0016 M, Ki(2,5-Anhydro-1-deoxy-1-(m-isothiocyanophenylamino)-D-mannitol) 0.000133 ± 7e-06 M, rate const. 0.0004333 ± 3.333e-05 s^-1
  - Fructose 6-phosphate + ATP => Fructose 1,6-bisphosphate + ADP; activated by AMP; inhibited by 2,5-Anhydro-1-deoxy-1-(m-isothiocyanophenylamino)-D-mannitol; Ki(2,5-Anhydro-1-deoxy-1-(m-isothiocyanophenylamino)-D-mannitol) 0.000236 M, rate const. 0.0003 ± 3.333e-05 s^-1, concentration(AMP) 0.0016 M
  - ATP + Fructose 6-phosphate => ADP + Fructose 1,6-bisphosphate; activated by AMP; inhibited by 2,5-Anhydro-1-deoxy-1-(m-isothiocyanophenylamino)-D-mannitol; Ki(2,5-Anhydro-1-deoxy-1-(m-isothiocyanophenylamino)-D-mannitol) 0.000185 M, Ki(2,5-Anhydro-1-deoxy-1-(m-isothiocyanophenylamino)-D-mannitol) 0.000185 M, concentration(AMP) 0.0016 M